ASCC3 (activating signal cointegrator 1 complex subunit 3)
Signalling relations curated in SPIKE. Organism: Homo sapiens.

- Upstream: TP53 regulates (effect not stated) ASCC3 by transcription regulation [Barenco 2006, PMID 16584535]
- Interacts with: SKIL (Y2H) [PMID 15231748]